Organism: Enterococcus faecalis (strain ATCC 700802 / V583)

Sub-pathway: sn-glycerol 3-phosphate from glycerol
Step 1 of 1: Glycerol kinase, gene glpK (EF_1929), UniProt O34154, EC 2.7.1.30
  glycerol + ATP = sn-glycerol 3-phosphate + ADP + H(+) [RHEA:21644]
  Regulation: Activated by phosphorylation and inhibited by fructose 1,6-bisphosphate (FBP).
  Function: Key enzyme in the regulation of glycerol uptake and metabolism. Catalyzes the phosphorylation of glycerol to yield sn-glycerol 3-phosphate.
  Evidence for the pathway: by sequence model

Pathway: glycerol degradation via glycerol kinase pathway (polyol metabolism) in Enterococcus faecalis (strain ATCC 700802 / V583).
